Organism: Saccharomyces cerevisiae S288C
General function: positive regulation of starch catabolic process by positive regulation of transcription from RNA polymerase II promoter
Specific function: Transcription factor that regulates pseudohyphal differentiation, invasive growth, floculation, adhesion and starch metabolism in response to nutrient availability.

Pathways:
Stress-activated signalling pathways: starvation test 1 (PW003483)

Gene Ontology:
Function: positive regulation of starch catabolic process by positive regulation of transcription from RNA polymerase II promoter; nucleus; cytoplasm; transcriptional activator activity, RNA polymerase II core promoter proximal region sequence-specific binding; positive regulation of flocculation via cell wall protein-carbohydrate interaction by positive regulation of transcription from RNA polymerase II promoter; positive regulation of invasive growth in response to glucose limitation by positive regulation of transcription from RNA polymerase II promoter; positive regulation of pseudohyphal growth by positive regulation of transcription from RNA polymerase II promoter

Protein: Transcription activator MSS11 (MSS11, YMR164C, UniProt Q03825); also called Multicopy suppressor of STA genes protein 11